Possible Homo sapiens genes, matched automatically to the figure's text: NGF, BDNF, PTEN, GSK3B

Caption: Diagram depicting the mechanism by which NGF may inhibit GSK-3β and promote axon growth. The binding of NGF to p75 activate CK2 via an unknown process. Activated CK2 phosphorylates PTEN phosphatase, thus rendering it inactive and unable to hydrolyze PI3P. A high concentration of this secondary messenger phosphorylates and activates Akt/PKB, which phosphorylates and inhibits GSK-3β. The better known pathway to increase PI(3)P concentrations consists of stimulating its synthesis by activating PI-3 kinase. Such activation is carried out by ligand activated protein kinase receptors such Trks, although it is unclear whether NGF uses this pathway in hippocampal neurons.
Paper: Activation of Casein Kinase II and Inhibition of Phosphatase and Tensin Homologue Deleted on Chromosome 10 Phosphatase by Nerve Growth Factor/p75NTR Inhibit Glycogen Synthase Kinase-3β and Stimulate Axonal Growth. María-Angeles Arevalo, et al. Mol Biol Cell. 2006 Aug;17(8):3369-3377. PMC1525228, Figure 9
Pathway figure: Diagram depicting the mechanism by which NGF may inhibit GSK-3B and promote axon growth
